Organism: Homo sapiens

Ligands in cell-cell communication lists:
NRG1 (Pro-neuregulin-1, membrane-bound isoform): listed by CellPhoneDB (via LIANA), LIANA consensus
TNFSF13B (Tumor necrosis factor ligand superfamily member 13B): listed by CellPhoneDB (via LIANA), LIANA consensus

Receptor: HLA-DPB1
Protein name: HLA class II histocompatibility antigen, DP beta 1 chain